A KEGG ortholog group

## Modules
Multidrug resistance, efflux pump AcrEF-TolC (M00696)

## Functional classification
KEGG Orthology (KO) > Brite Hierarchies > Protein families: signaling and cellular processes > Transporters
KEGG Orthology (KO) > Brite Hierarchies > Protein families: signaling and cellular processes > Antimicrobial resistance genes
Transporters > Other transporters > Accessory factors involved in transport
Antimicrobial resistance genes > Gene sets > Multipdrug resistance modules > Multidrug resistance, efflux pump AcrEF-TolC

Name of this ortholog: membrane fusion protein, multidrug efflux system
KEGG ortholog K18141
Symbol: acrE

## Genes in model organisms
Escherichia coli K-12 MG1655: acrE

## Cross-references
COG: COG0845
TC: 8.A.1 2.A.6.2

## References
Kobayashi K et al. Suppression of hypersensitivity of Escherichia coli acrB mutant to organic solvents by integrational activation of the acrEF operon with the IS1 or IS2 element. J Bacteriol 183:2646-53 (2001) doi:10.1128/JB.183.8.2646-2653.2001
